Reaction: 6-oxoprostaglandin F1alpha (MNXM1103704) = prostaglandin I2 (MNXM1197) + H(+) (MNXM1) + H2O (WATER)
Mass and charge balanced.
Compounds:
- 6-oxoprostaglandin F1alpha (MNXM1103704; chebi:28158), C20H34O6, charge 0, SMILES CCCCC[C@H](O)/C=C/[C@@H]1[C@@H](CC(=O)CCCCC(=O)O)[C@@H](O)C[C@H]1O
- prostaglandin I2 (MNXM1197; chebi:57403), C20H31O5, charge -1, SMILES CCCCC[C@H](O)/C=C/[C@@H]1[C@H]2C/C(=C/CCCC(=O)[O-])O[C@H]2C[C@H]1O
- H(+) (MNXM1; mnx:PROTON), H, charge 1, SMILES [H+]
- H2O (WATER; mnx:WATER), H2O, charge 0, SMILES [H]O[H]

The same reaction in each source database:
- BiGG: H2O H2O + Prostaglandin I2 = 6-oxo-prostaglandin F1alpha
- BiGG: 6-oxo-prostaglandin F1alpha = H2O H2O + Prostaglandin I2
- KEGG: Prostaglandin I2 + H2O <=> 6-Keto-prostaglandin F1alpha
- MetaCyc: prostaglandin I2 + H2O => 6-oxoprostaglandin F1alpha
- ModelSEED: H2O + PGI2 = 6-Keto-PGF1a

Names: HMR 1318; RE2958; R03521

Source identifiers: BiGG HMR_1318, BiGG RE2958C, KEGG R03521, MetaCyc RXN-23398, ModelSEED rxn02514
MetaNetX MNXR188794
